Pathway figure: Immunomodulatory Effects of Vitamin D Supplementation in a Deficient Population
Paper: Immunomodulatory Effects of Vitamin D Supplementation in a Deficient Population. Mathieu Garand, et al. Int J Mol Sci. 2021 May;22(9):5041. PMC8126205, F6
Text mining of the figure suggests these Homo sapiens genes: IKBKG, IKBKB, TLR4, VDR, CD14, IFITM3

Caption: Schematic summary of findings. Interpretation of the differentially expressed genes and the enriched biological process identified several interconnected cellular signaling pathways. Our findings highlight roles for vitamin D3 in modulating: (1) Cell surface receptor signaling, including G-coupled receptors and phosphatidylinositol pathways; (2) ubiquitin system; and (3) IFNg receptor and LPS receptors (TLR4, CD14) signaling, possibly involved in mediating the regulation of cytokine production. Arrow indicates action or pathway; blunted arrow indicates inhibition; dashed arrow indicates unspecified action(s) or pathway(s); “?” indicates unknown mediator(s) or action(s).
